galactolipid biosynthesis I

Organisms with evidence: Arabidopsis thaliana
Source: PlantCyc 17.0

Identifier: PWY-401
Pathway class: Glycolipid Biosynthesis
Linked pathways: an α,β-digalactosyldiacylglycerol -> glycolipid desaturation; a 1,2-diacyl-3-O-(β-D-galactopyranosyl)-sn-glycerol -> glycolipid desaturation
Expected taxonomic range: Embryophyta
References: PMID 11553816, 15590685

Summary:
General Info Phosphoglycerides (phospholipids) are major membrane lipids found in nature which have phosphate as their hydrophilic heads. In contrast, the plant plastid (including chloroplast) membrane only has phosphoglycerides as a minor constituent. Instead, glycosylglycerides (glycolipids) are the main membrane lipids, which have sugars as their hydrophilic heads. There are three important glycosylglycerides: monogalactosyldiacylglycerol (MGDG), digalactosyldiacylglycerol (DGDG), and sulfoquinovosyldiacylglycerol (SQDG, see sulfolipid biosynthesis). Both MGDG and DGDG have galactose as the sugar group and are also known as galactolipids. SQDG has sulfoquinovose as the sugar group and is thus known as sulfolipid. All these glycosylglycerides are synthesized within the chloroplast using diacylglycerol (DAG) as the substrate. In plants, DAG and DAG-derived glycosylglycerides are classified as either prokaryotic or eukaryotic. The prokaryotic pathway uses fatty acids synthesized de novo in plastids. Because of the substrate specificity of plastid acyltransferases, the DAG pool made from the prokaryotic pathway has 16-carbon fatty acids at the sn-2 position of glycerol backbone, and 18-carbon at the sn-1 position. The C18/C16 structure is similar to that of cyanobacteria glycerolipids and is called prokaryotic. In the eukaryotic pathway, fatty acids synthesized in plastids are exported to cytosol, and are used in endoplasmic reticulum for the synthesis of DAG. Because of the substrate specificity of ER isozyme acyltransferases, the DAG pool is highly enriched with 18-carbon fatty acids at sn-1 and sn-2 positions. The C18/C18 structure is only found in eukaryotic lipids, and is thus called eukaryotic. About this pathway In Arabidopsis, MGD1 and DGD1 are responsible for the bulk of MGDG and DGDG biosynthesis, respectively. MGD2, MGD3 and DGD2 are of conditional importance in glycolipid biosynthesis when the plants are under phosphate deprivation. In addition to MGDG and DGDG, under certain circumstances, plants can synthesize higher galactosylated forms of galactoglycerolipids by a galactolipid:galactolipid galactosyltransferase (GGGT). The GGGT activity is not detectable in plants under normal growth conditions. Since GGGT activity also generates a DAG molecule, by providing DAG, it is postulated to be involved in remodeling of MGDG or triacylglycerol biosynthesis in extreme conditions.

Reactions in order:
1. UDP-α-D-galactose + a 1,2-diacyl-sn-glycerol => a 1,2-diacyl-3-O-(β-D-galactopyranosyl)-sn-glycerol + UDP + H+ (EC 2.4.1.46; 2.4.1.46-RXN)
   enzyme: UDP-galactose:DAG galactosyltransferase [Arabidopsis thaliana], encoded by MGD2 (AT5G20410); evidence: PMID 15590685, 11553816. Note: MGD2 is a type B MGDG synthase. In Arabidopsis, MGD1 and DGD1 are responsible for the bulk of MGDG and DGDG biosynthesis, respectively. MGD2, MGD3 and DGD2 are of conditional importance in glycolipid biosynthesis when the plants are under phosphate deprivation.
   enzyme: monogalactosyldiacylglycerol synthase [Oryza sativa], encoded by MGD
   enzyme: UDP-galactose:DAG galactosyltransferase [Arabidopsis thaliana], encoded by MGD3 (AT2G11810); evidence: PMID 15590685, 11553816. Note: MGD3 is a type B MGDG synthase. In Arabidopsis, MGD1 and DGD1 are responsible for the bulk of MGDG and DGDG biosynthesis, respectively. MGD2, MGD3 and DGD2 are of conditional importance in glycolipid biosynthesis when the plants are under phosphate deprivation.
   enzyme: UDP-galactose:DAG galactosyltransferase [Arabidopsis thaliana], encoded by MGD1 (AT4G31780); evidence: PMID 15590685, 10869420, 11553816, 10848996. Note: MGD1 is also known as the type A MGDG synthase. In Arabidopsis, MGD1 and DGD1 are responsible for the bulk of MGDG and DGDG biosynthesis, respectively. MGD2, MGD3 and DGD2 are of conditional importance in glycolipid biosynthesis when the plants are under phosphate deprivation.
2. 2 1,2-diacyl-3-O-(β-D-galactopyranosyl)-sn-glycerol => a 1,2-diacyl-sn-glycerol + a 1,2-diacyl-3-O-[β-D-galactosyl-(1→6)-β-D-galactosyl]-sn-glycerol (EC 2.4.1.184; RXN-1226)
   enzyme: galactolipid:galactolipid galactosyltransferase [Arabidopsis thaliana], encoded by AT3G06510; evidence: PMID 12743031. Note: galactolipid:galactolipid galactosyltransferase (GGGT) activity, which is not detectable under normal growth conditions, was detected in the Arabidopsis tgd1 mutant. Under certain circumstances, plants can synthesize higher galactosylated forms of galactoglycerolipids. UDP-galactose is not the galactosyl donor. The galactosyl linkages are all in beta form.
3. a 1,2-diacyl-3-O-(β-D-galactopyranosyl)-sn-glycerol + a 1,2-diacyl-3-O-[β-D-galactosyl-(1→6)-β-D-galactosyl]-sn-glycerol => a trigalactosyldiacylglycerol + a 1,2-diacyl-sn-glycerol (EC 2.4.1.184; RXN-9721)
   enzyme: galactolipid:galactolipid galactosyltransferase [Arabidopsis thaliana], encoded by AT3G06510; evidence: PMID 12743031. Note: galactolipid:galactolipid galactosyltransferase (GGGT) activity, which is not detectable under normal growth conditions, was detected in the Arabidopsis tgd1 mutant. Under certain circumstances, plants can synthesize higher galactosylated forms of galactoglycerolipids. UDP-galactose is not the galactosyl donor. The galactosyl linkages are all in beta form.
4. a 1,2-diacyl-3-O-(β-D-galactopyranosyl)-sn-glycerol + a trigalactosyldiacylglycerol => a tetragalactosyldiacylglycerol + a 1,2-diacyl-sn-glycerol (EC 2.4.1.184; RXN-16635)
   no enzyme is linked to this step in the database
5. UDP-α-D-galactose + a 1,2-diacyl-3-O-(β-D-galactopyranosyl)-sn-glycerol => an α,β-digalactosyldiacylglycerol + UDP + H+ (EC 2.4.1.241; RXN-1225)
   enzyme: digalactosyldiacylglycerol synthase [Arabidopsis thaliana], encoded by DGD1 (AT3G11670); evidence: PMID 11429410
   enzyme: UDP-galactose:MGDG galactosyltransferase [Arabidopsis thaliana], encoded by DGD1 (AT3G11670); evidence: PMID 11429410
   enzyme: digalactosyldiacylglycerol synthase [Arabidopsis thaliana], encoded by DGD2 (AT4G00550); evidence: PMID 15590685, 10973486. Note: In Arabidopsis, MGD1 and DGD1 are responsible for the bulk of MGDG and DGDG biosynthesis, respectively. MGD2, MGD3 and DGD2 are of conditional importance in glycolipid biosynthesis when the plants are under phosphate deprivation.
   enzyme: UDP-galactose:MGDG galactosyltransferase [Arabidopsis thaliana], encoded by DGD2 (AT4G00550); evidence: PMID 15590685, 10973486. Note: In Arabidopsis, MGD1 and DGD1 are responsible for the bulk of MGDG and DGDG biosynthesis, respectively. MGD2, MGD3 and DGD2 are of conditional importance in glycolipid biosynthesis when the plants are under phosphate deprivation.
   follows step 1

Genes (7): MGD2, MGD, MGD3, MGD1, AT3G06510, DGD1, DGD2
